# YqzB regulon

Organism: Bacillus subtilis 168
Source: DBTBS 4.1
Positions: relative to the transcription start

Activated targets (3):
Operon thyB-dfrA-ypkP
  - thyB, thymidylate synthase B: site ATAAAAAAATCATTTCTGGGTTCAGAAATGATTTTTTATTGTGTTACACTACTAGAAG at -55:+1, Eckart RA, et al. (2009): RG, FT
  - dfrA, dihydrofolate reductase
  - ypkP, putative 1-acyl-sn-glycerol-3-phosphate acyltransferase

Repressed targets (2):
Operon gapB-speD
  - gapB, glyceraldehyde-3-phosphate dehydrogenase (NADP-dependent, gluconeogenesis): SigA promoter, site ATGTACTGGCGAATTTGTTTTAATGTGTTATACTAATTTTAGATAGTAACAAATTAGGATGGCATAATTGATAAGGGGTGTC at -40:+42, Servant P, et al. (2005): RG DB GS FT
- pckA, phosphoenolpyruvate carboxykinase: SigA promoter, site AAAACAATAAATAGTATAGACTATTTGAAAATATATGTTATACTAATTCACAATTAGCAAAAC at -51:+12, Servant P, et al. (2005): RG DB GS FT

Factor type: CcpA independent catabolite repression
